brnQ-proY
Escherichia coli K-12 MG1655, RegulonDB 14.5

Location: 419591-422359, forward strand
Promoter sequences: the transcription start is the capital letter

Genes in order:
1. brnQ (b0401): branched chain amino acid transporter BrnQ
2. proY (b0402): putative transporter ProY

Transcription units:
- brnQ, proY, from promoter brnQp, start -103 from brnQ, sequence gtcatactgactgcattaacgcggtaaatcgaaaaactattcttcgccgcgcctggttggGagtatttcccgctaaaattg. Weak evidence, PMID 31964733.
